DSEL: pathway-derived functional interactions
Reactome functional interaction network. Organism: Homo sapiens.

- DSEL acts on [catalysis] BCAN, BGN, CSPG4, CSPG5, DCN, NCAN, VCAN.